CCNI2 (Homo sapiens): relations recorded in Comparative Toxicogenomics Database
This database curates links between chemicals and genes. Its gene-to-gene pairs are inferred by rule, often only because both genes are linked to the same chemical, so the cited papers may not show a direct effect.

CCNI2 has its state changed by SLC10A1 [PMID 27129696, 32209977].
CCNI2 is affected by Lactic Acid [PMID 30851411]; benzo[a]pyrene [PMID 27901495]; bisphenol A [PMID 31601247]; fluorescein 5-isothiocyanate.